Abcc2, Gopc mouse PMID:27834195
Organism: Mus musculus
Type: Gene Ontology causal activity model
Gene products: Abcc2, Gopc

Activities in causal order:
1. activity of Abcc2 [PMID 27834195]
   is causally upstream of or within step 2 (response to peptide) [PMID 27834195]

2. response to peptide
   changed expression in response to CFTR-associated ligand

3. activity of Gopc [PMID 27834195]
   is causally upstream of or within step 4 (gene expression) [PMID 27834195]

4. gene expression
   input: Abcc2 [PMID 27834195]
   human Gopc decreases mouse Abcc2 expression

5. protein binding, enabled by Abcc2 [PMID 27834195]

6. PDZ domain binding, enabled by Gopc [PMID 27834195]

7. protein binding, enabled by Gopc [PMID 27834195]
Other statements:
- Abcc2
- protein binding